Organism: Arabidopsis thaliana
EC: 1.14.-.-

Function
Catalyzes the C22-alpha-hydroxylation step in brassinosteroids biosynthesis. Converts campestanol to 6-deoxocathasterone and 6-oxocampestanol to cathasterone.

Reactions catalysed
Campesterol => 22alpha-Hydroxycampesterol
(22α)-hydroxy-5α-campestan-3-one => (5α)-campestan-3-one
(5α)-campestan-3-one => (22α)-hydroxy-5α-campestan-3-one
Campestanol => 6-Deoxocathasterone
Campest-4-en-3-one => (22α)-hydroxy-campest-4-en-3-one

Enzyme or complex: Cytochrome P450 90B1 (CYP90B1, UniProt O64989)